MTH1 (SGD:S000002685)
Organism: Saccharomyces cerevisiae S288C
Type: Gene Ontology causal activity model

Annotated activities:
- MTH1 acts in D-glucose transmembrane transport [PMID 10629208]
- MTH1 has no recorded molecular function [GO_REF:0000015]
- MTH1 acts in signal transduction [PMID 10629208]
Other statements:
- MTH1 has no recorded location [GO_REF:0000015]